PAK4: innate immunity interactions
Curated in InnateDB. Organism: Homo sapiens.

APP physically associates with PAK4 (physical association). protein array, PMID 21832049